Organism: Homo sapiens
Source: DisGeNet, disease

Members (15):
ABCB7, ARCN1, ATP7A, CACNA1A, CACNA2D2, CACNB4, CP, EGR3, GABRA1, GABRA4, HCN1, NPC1, SCN8A, SLC2A1, UROC1

Category: Abnormal coordination